EC 4.2.3.129: (+)-sativene synthase

Other names: Cop4
Class: Lyases (EC 4.-.-.-) > Carbon-oxygen lyases (EC 4.2.-.-) > Acting on phosphates (EC 4.2.3.-)
Reaction catalysed:
- (2E,6E)-farnesyl diphosphate = (+)-sativene + diphosphate
Rhea reactions: (2E,6E)-farnesyl diphosphate = (+)-sativene + diphosphate (RHEA:33119)
Comments:
- Isolated from the fungus Coprinus cinereus.
- The enzyme also forms (+)-delta-cadinene, beta-copaene, beta-cubebene, and traces of several other sequiterpenoids.
- See EC 4.2.3.13 EC 4.2.3.127 and EC 4.2.3.128.
Cofactors recorded on its proteins: Mg(2+) (2)

Swiss-Prot proteins (2 in 2 organisms):
- Coprinopsis cinerea (strain Okayama-7 / 130 / ATCC MYA-4618 / FGSC 9003) (Inky cap fungus) (Hormographiella aspergillata): COP4 (A8NU13)
- Psilocybe cubensis (Psychedelic mushroom) (Stropharia cubensis): cubA (A0A8H8CMW1)
